Reaction: (2E,6E)-farnesyl-diphosphate diphosphate-lyase (cyclizing, alpha-copaene-forming)
KEGG reaction R10584

## Equation
trans,trans-Farnesyl diphosphate <=> alpha-Copaene + Diphosphate

## Compounds
  Diphosphate (C00013, H4P2O7)
  trans,trans-Farnesyl diphosphate (C00448, C15H28O7P2)
  alpha-Copaene (C09639, C15H24)

## Substrate-product pairs
  trans,trans-Farnesyl diphosphate / alpha-Copaene (RC03204)

## Enzymes
  alpha-copaene synthase (EC 4.2.3.133)

## Cross-references
  RHEA: 33994
